A mathematical model (Homo sapiens; Bordetella pertussis)

Compartments: environment (size 1) GO:0043245

Species
- N: initial 1
- S: initial 0.0588912
- I_1: initial 0.003775
- I_2: initial 1e-06
- R_1: initial 0.93733
- R_2: initial 0
- I_1p: initial 0
- I_2p: initial 0
- R_p: initial 0

Reactions
1. Birth: (nothing) => S
   modifier: N (raises the rate)
   rate = mu * N
   GO:0007567
2. Death in S: S => (nothing)
   rate = mu * S
   GO:0016265
3. Death in I_1: I_1 => (nothing)
   rate = mu * I_1
   GO:0016265
4. Death in I_2: I_2 => (nothing)
   rate = mu * I_2
   GO:0016265
5. Death in R_1: R_1 => (nothing)
   rate = mu * R_1
   GO:0016265
6. Death in R_2: R_2 => (nothing)
   rate = mu * R_2
   GO:0016265
7. Death in I_1p: I_1p => (nothing)
   rate = mu * I_1p
   GO:0016265
8. Death in I_2p: I_2p => (nothing)
   rate = mu * I_2p
   GO:0016265
9. Death in R_p: R_p => (nothing)
   rate = mu * R_p
   GO:0016265
10. Primary Infection with strain 1: S => I_1
   modifiers: I_1, I_1p (raises the rate), N (lowers the rate)
   rate = beta_1 * (I_1 + I_1p) / N * S
11. Primary Infection with strain 2: S => I_2
   modifiers: I_2, I_2p (raises the rate), N (lowers the rate)
   rate = beta_2 * (I_2 + I_2p) / N * S
12. Secondary Infection with strain 1: R_2 => I_1p
   modifiers: I_1 (raises the rate), I_1p, N (lowers the rate)
   rate = (1 - psi) * beta_1 * (I_1 + I_1p) / N * R_2
13. Secondary Infection with strain 2: R_1 => I_2p
   modifiers: I_2 (raises the rate), I_2p, N (lowers the rate)
   rate = (1 - psi) * beta_2 * (I_2 + I_2p) / N * R_1
14. Recovery (I_1): I_1 => R_1
   rate = gamma_1 * I_1
15. Recovery (I_2): I_2 => R_2
   rate = gamma_2 * I_2
16. Recovery (I_1p): I_1p => R_p
   rate = gamma_1 * I_1p
17. Recovery (I_2p): I_2p => R_p
   rate = gamma_2 * I_2p
18. Loss of Immunity (R_1): R_1 => S
   rate = sigma * R_1
19. Loss of Immunity (R_2): R_2 => S
   rate = sigma * R_2
20. Loss of Immunity (R_p): R_p => S
   rate = sigma * R_p

Rules and equations
- mu = 1 / l_e
- beta_1 = R0_1 * gamma_1
- gamma_1 = 365 / tInf_1
- beta_2 = R0_2 * gamma_2
- gamma_2 = 365 / tInf_2
- sigma = 1 / tImm
- Lambda_1 = beta_1 * (I_1 + I_1p) / N
- Lambda_2 = beta_2 * (I_2 + I_2p) / N
- I_1_frac = (I_1 + I_1p) / N
- I_2_frac = (I_2 + I_2p) / N
- S_frac = S / N
- R1_frac = (R_1 + R_p) / N
- R2_frac = (R_2 + R_p) / N
- Rp_frac = R_p / N

Parameters
l_e (life expectancy) = 50 years; R0_1 = 17; R0_2 = 17; tInf_1 (infectious period 1) = 21 days; tInf_2 (infectious period 2) = 21 days; tImm (immune period) = 20 years; psi = 0.2

This is Restif2006_Whooping_Cough (BioModels BIOMD0000000249).

Organism: Homo sapiens; Bordetella pertussis
Publication: PMID 16615206
Annotated as: DOID:1116, GO:0006955, GO:0044403, GO:0009814

This is the model described in the article:
Integrating life history and cross-immunity into the evolutionary dynamics of pathogens.
Restif O, Grenfell BT. Proc Biol Sci. 2006 Feb 22;273(1585):409-16. PMID:16615206, doi:10.1098/rspb.2005.3335;
Abstract:
Models for the diversity and evolution of pathogens have branched into two main directions: the adaptive dynamics of quantitative life-history traits (notably virulence) and the maintenance and invasion of multiple, antigenically diverse strains that interact with the host's immune memory. In a first attempt to reconcile these two approaches, we developed a simple modelling framework where two strains of pathogens, defined by a pair of life-history traits (infectious period and infectivity), interfere through a given level of cross-immunity. We used whooping cough as a potential example, but the framework proposed here could be applied to other acute infectious diseases. Specifically, we analysed the effects of these parameters on the invasion dynamics of one strain into a population, where the second strain is endemic. Whereas the deterministic version of the model converges towards stable coexistence of the two strains in most cases, stochastic simulations showed that transient epidemic dynamics can cause the extinction of either strain. Thus ecological dynamics, modulated by the immune parameters, eventually determine the adaptive value of different pathogen genotypes. We advocate an integrative view of pathogen dynamics at the crossroads of immunology, epidemiology and evolution, as a way towards efficient control of infectious diseases.
This version of the model can be used for both the stochastic and the deterministic simulations described in the article. For deterministic interpretations with infinite population sizes, set the population size N = 1. The model reproduces the deterministic time courses. Stochastic interpretation with Copasi UI gave results similar to the article, but was not extensively tested. The initial conditions for competition simulations can be derived by equilibrating the system for one pathogen and then adding a starting concentration for the other.
Originally created by libAntimony v1.3 (using libSBML 4.1.0-b1)